Category: Cushing Syndrome
Organism: Homo sapiens
Source: DisGeNet, disease

Members (5):
- CDH23, CRH, POMC, PRKAR1A, USP8